Ligand: tissue inhibitor of metalloproteinase 1 (TIMP1)
Organism: Homo sapiens

Receptors in cell-cell communication lists:
1. xxx: listed by Kirouac 2010